STAT3 (signal transducer and activator of transcription 3) (part 1 of 2)
Homo sapiens, OmniPath curated transcription factor targets

Targets, with the resources that list them (578):
- A2M: ARACNe-GTEx, CollecTRI, DoRothEA, ExTRI, NTNU.Curated, RegNetwork, TFactS, TRED, TRRUST; PMID 11319221, 11438543, 11466367, 16959875, 17487688, 7509445, 7519723, 7592638 and 4 more
- ABCA1: CollecTRI, DoRothEA, TRRUST; PMID 19783654
- ABL2 (ABL proto-oncogene 2, non-receptor tyrosine kinase): ENCODE-proximal
- ABLIM1: DoRothEA, ENCODE-proximal, JASPAR, ReMap
- ACTBL2: ENCODE-proximal
- ADTRP: ENCODE-distal
- AGR2: ENCODE-distal
- AGR3: ENCODE-distal
- AGTPBP1: ENCODE-proximal
- AIG1: ENCODE-proximal
- AIM2: ENCODE-proximal
- AKAP11: ENCODE-proximal
- AKAP12: CollecTRI, DoRothEA, ENCODE-proximal, ExTRI, NTNU.Curated, TRRUST; PMID 22584896
- AKAP14: ENCODE-proximal
- AKT1: ARACNe-GTEx, CollecTRI, DoRothEA, ExTRI, GEREDB, NTNU.Curated, TRRUST; PMID 16007214, 16174774, 19911006, 20589831
- ALPK1: ENCODE-proximal
- ANKRD30BL: ENCODE-proximal
- ANKRD46: ENCODE-proximal
- ANO3: ENCODE-distal
- APBB1IP: ENCODE-distal
- APP: CollecTRI, ENCODE-distal, GEREDB; PMID 19289507
- AR: CollecTRI, DoRothEA, GEREDB, TRRUST; PMID 17374439, 23906537
- ARGLU1: ENCODE-proximal
- ARHGAP32: DoRothEA, ENCODE-distal, ReMap
- ARPC5L (actin related protein 2/3 complex subunit 5 like): ENCODE-proximal
- ASB7 (ankyrin repeat and SOCS box containing 7): ENCODE-proximal
- ASCL1: ENCODE-distal
- ASPH: ENCODE-proximal
- ATP2B4: DoRothEA, ENCODE-proximal, ReMap
- AURKB: ENCODE-distal
- BCAS1: ENCODE-distal
- BCAS4: ENCODE-distal
- BCL2: CollecTRI, DoRothEA, ExTRI, GEREDB, KEGG, NTNU.Curated, RegNetwork, TFactS, TRED, TRRUST; PMID 10626893, 11431352, 12400004, 14523036, 15184887, 15805299, 16048438, 16144938 and 21 more
- BCL2L1: CollecTRI, DoRothEA, ExTRI, JASPAR, KEGG, NTNU.Curated, RegNetwork, TFactS, TRED, TRRUST; PMID 11369651, 11850821, 15184887, 15469392, 15805299, 16384639, 16651438, 16912181 and 11 more
- BCL3: ARACNe-GTEx, CollecTRI, DoRothEA, ENCODE-proximal, ExTRI, NTNU.Curated, ReMap, TFactS; PMID 16293640, 16732314
- BCL6: ARACNe-GTEx, CollecTRI, DoRothEA, ENCODE-proximal, ExTRI, GEREDB, NTNU.Curated, ReMap, TRRUST; PMID 20228272, 23716595
- BHLHE40: DoRothEA, ENCODE-proximal, ReMap, RegNetwork, TRED
- BIRC3: ARACNe-GTEx, CollecTRI, DoRothEA, ENCODE-proximal, TFactS; PMID 16048438
- BIRC5: CollecTRI, DoRothEA, DoRothEA-A, ExTRI, HTRI, HTRIdb, IntAct, NTNU.Curated, RegNetwork, SIGNOR, TFactS, TRED, TRRUST; PMID 12393476, 15077160, 15184887, 15469392, 16397018, 16651438, 17533050, 17880940 and 9 more
- BMAL2: ENCODE-proximal
- BRD8: ENCODE-proximal
- BTG1: ENCODE-proximal
- C11orf91: ENCODE-proximal
- C12orf71 (chromosome 12 open reading frame 71): ENCODE-proximal
- C16orf54: ENCODE-distal
- C1orf226: ENCODE-proximal
- C1QTNF1: ENCODE-proximal
- C1QTNF6: ENCODE-proximal
- C1RL: ENCODE-proximal
- C1S: ENCODE-proximal
- C20orf141 (chromosome 20 open reading frame 141): ENCODE-proximal
- CALML3: ENCODE-distal
- CALML5: ENCODE-distal
- CAPS: ENCODE-distal
- CASP14: ENCODE-distal
- CASP4: ENCODE-proximal
- CCL11: CollecTRI, CytReg, DoRothEA, ExTRI, NTNU.Curated, TRRUST; PMID 15753898, 19265112, 20169197
- CCL2: CollecTRI, CytReg, DoRothEA, ExTRI, GEREDB, GOA, HOCOMOCO, NTNU.Curated, RegNetwork, TFactS, TRED, TRRUST; PMID 12488502, 17710228, 19404962, 19736311, 19741199, 20493732, 24429361
- CCL22: ENCODE-distal
- CCN1: CollecTRI, DoRothEA, TRRUST; PMID 22401280
- CCN2: CollecTRI, DoRothEA, TRRUST; PMID 21245987
- CCND1 (cyclin D1): CollecTRI, DoRothEA, ExTRI, HOCOMOCO, IntAct, KEGG, KEGG-MEDICUS, NTNU.Curated, RegNetwork, SIGNOR, TFactS, TRED, TRRUST; PMID 11114718, 12147685, 15469392, 15994929, 16384639, 16510571, 16651438, 16912181 and 22 more
- CCND2: CollecTRI, DoRothEA, ExTRI, KEGG, NTNU.Curated, TRRUST; PMID 12147685, 24287565
- CCND3: CollecTRI, DoRothEA, GEREDB, KEGG, RegNetwork, TRED, TRRUST; PMID 15184887, 16084951, 18310224
- CCR7: ENCODE-distal
- CD19: ENCODE-distal
- CD274: CollecTRI, DoRothEA, DoRothEA-A, ENCODE-proximal, ExTRI, HTRI, HTRIdb, KEGG, NTNU.Curated, SIGNOR; PMID 19088198, 21268011, 27141364
- CD37: ENCODE-distal
- CD46: CollecTRI, DoRothEA, ENCODE-proximal, ExTRI, NTNU.Curated, SIGNOR, TRRUST; PMID 17699108
- CD55 (CD55 molecule (Cromer blood group)): ARACNe-GTEx, DoRothEA, ENCODE-proximal, ReMap
- CD59: ENCODE-proximal
- CD70: ENCODE-distal
- CD79A: ENCODE-distal
- CDC7 (cell division cycle 7): ENCODE-proximal
- CDH1: CollecTRI, DoRothEA, TRRUST; PMID 18320073, 22205702
- CDH3: ENCODE-proximal
- CDK4: ARACNe-GTEx, CollecTRI, DoRothEA, TRRUST; PMID 22218594
- CDKN1A: ARACNe-GTEx, CollecTRI, DoRothEA, ExTRI, IntAct, JASPAR, KEGG, NTNU.Curated, RegNetwork, TRED, TRRUST; PMID 10023678, 11114718, 11773079, 12438313, 15063116, 15286705, 16923815, 18320073 and 7 more
- CDKN1B: CollecTRI, DoRothEA, ExTRI, NTNU.Curated, TRRUST; PMID 10918585, 11920194, 18320073
- CEACAM21: ENCODE-distal
- CEACAM5: ENCODE-distal
- CEACAM6: ENCODE-distal
- CFB: ARACNe-GTEx, CollecTRI, DoRothEA, ENCODE-proximal, TRRUST; PMID 22169226
- CFLAR: CollecTRI, DoRothEA, TRRUST; PMID 18222423
- CGAS: ENCODE-proximal
- CHEK2: ENCODE-proximal
- CHI3L1: ARACNe-GTEx, CollecTRI, DoRothEA, ENCODE-proximal, ExTRI, NTNU.Curated, TFactS, TRRUST; PMID 16293640, 21953450
- CHI3L2 (chitinase 3 like 2): ENCODE-proximal
- CILK1: ENCODE-proximal
- CIMAP1B: ENCODE-proximal
- CISH: ARACNe-GTEx, CollecTRI, DoRothEA, HOCOMOCO, JASPAR, KEGG, TRRUST; PMID 14630083
- CKS1B: ENCODE-proximal
- CLEC9A: ENCODE-proximal
- CLNK: ENCODE-distal
- COPS5 (COP9 signalosome subunit 5): CollecTRI, DoRothEA, ExTRI, IntAct, NTNU.Curated, Pavlidis2021, TRRUST; PMID 21689417
- COQ8B: ENCODE-proximal
- CORO1A: ENCODE-distal
- CPT1C: KEGG
- CRP: CollecTRI, DoRothEA, DoRothEA-A, ExTRI, HTRI, HTRIdb, NTNU.Curated, TRRUST; PMID 10880233, 12667216, 16116232, 18292576, 18684932, 20978825, 23361365, 8621622 and 1 more
- CRTAM: ENCODE-distal
- CRYBG1: DoRothEA, ENCODE-distal, ReMap
- CSF3: CollecTRI, ENCODE-proximal, ExTRI, NTNU.Curated; PMID 15664994
- CSRP1 (cysteine and glycine rich protein 1): CollecTRI, DoRothEA, RegNetwork, TRED, TRRUST; PMID 18292576, 8621622
- CTNNB1: ARACNe-GTEx, CollecTRI, DoRothEA, ExTRI, HTRI, HTRIdb, NTNU.Curated, Pavlidis2021; PMID 20830236
- CTSB: ARACNe-GTEx, DoRothEA, ENCODE-proximal, ReMap
- CTSE (cathepsin E): ENCODE-proximal
- CTSH: ENCODE-distal
- CXCL2: CollecTRI, ENCODE-proximal, ExTRI, NTNU.Curated; PMID 23024284
- CXCL8: CollecTRI, CytReg, DoRothEA, ExTRI, GOA, NTNU.Curated, TRRUST; PMID 17726017, 18524891, 31886314
- CXCR4: ENCODE-distal
- CYBC1 (cytochrome b-245 chaperone 1): ENCODE-proximal
- CYP19A1: ARACNe-GTEx, CollecTRI, DoRothEA, ExTRI, NTNU.Curated, RegNetwork, TRED, TRRUST; PMID 15072557
- CYP1B1: ENCODE-distal
- DARS1: ENCODE-distal
- DCUN1D3 (defective in cullin neddylation 1 domain containing 3): ENCODE-proximal
- DDIT3: CollecTRI, DoRothEA, TRRUST; PMID 23288901
- DDX23: ENCODE-proximal
- DDX59: ENCODE-proximal
- DENND1A: ENCODE-proximal
- DENND1C: ENCODE-distal
- DENND2B: DoRothEA, ENCODE-proximal, ReMap
- DEPP1: CollecTRI, ENCODE-proximal, ExTRI; PMID 16709597
- DHRS13: ENCODE-proximal
- DICER1: ENCODE-proximal
- DIRAS3: CollecTRI, DoRothEA, ExTRI, NTNU.Curated, TRRUST; PMID 23604529
- DLK2: ENCODE-distal
- DMKN: ENCODE-distal
- DMRT2: ENCODE-distal
- DNMT1: CollecTRI, DoRothEA, ExTRI, NTNU.Curated, TRRUST; PMID 16861352, 19339266, 19887607, 21944426, 23604529
- DSC1: ENCODE-distal
- DSC2: ENCODE-distal
- DSG1: ENCODE-distal
- DSG3: ENCODE-distal, ENCODE-proximal
- DTL: ENCODE-proximal
- DTX3L: ENCODE-proximal
- DUSP1: ENCODE-proximal
- DUSP22 (dual specificity phosphatase 22): ARACNe-GTEx, DoRothEA, ENCODE-proximal, HOCOMOCO, ReMap
- DUSP23: ENCODE-proximal
- EBI3: ENCODE-distal
- EFNA1: ENCODE-proximal
- EGFR: CollecTRI, DoRothEA, ExTRI, NTNU.Curated, ReMap, TRRUST; PMID 18367518, 21590492, 23504318
- EIF1: ENCODE-proximal
- EIF6: CollecTRI, DoRothEA, HTRI, HTRIdb; PMID 15451439
- EPAS1: CollecTRI, DoRothEA, ENCODE-proximal, ReMap, TRRUST; PMID 23991099
- ERCC1: ENCODE-distal
- ESR1: CollecTRI, DoRothEA, DoRothEA-A, HTRI, HTRIdb, KEGG; PMID 21546410
- ESR2: CollecTRI, DoRothEA, ExTRI, KEGG, NTNU.Curated, Pavlidis2021, TRRUST; PMID 21546410, 23295773
- ETFB: ENCODE-distal
- ETS2: ENCODE-proximal
- ETV6: ARACNe-GTEx, CollecTRI, DoRothEA, ENCODE-proximal, ReMap, TRRUST; PMID 15229229
- EXOSC4: ENCODE-proximal
- F2R: CollecTRI, DoRothEA, ENCODE-proximal, TRRUST; PMID 23504318
- FAAH: CollecTRI, DoRothEA, ExTRI, NTNU.Curated, TRRUST; PMID 12556536, 15606754
- FAAH2: ENCODE-proximal
- FADS3: ENCODE-distal
- FAHD2B: ENCODE-distal
- FANK1: ENCODE-proximal
- FAP: ENCODE-proximal
- FAS: CollecTRI, DoRothEA, GEREDB, RegNetwork, TRED, TRRUST; PMID 15223310, 16651438, 22313388
- FAT2: ENCODE-proximal
- FBXO9: ENCODE-proximal
- FCER2 (Fc epsilon receptor II): ENCODE-distal
- FCGR2A: ENCODE-proximal
- FERMT1 (FERM domain containing kindlin 1): ENCODE-distal
- FGF1: CollecTRI, DoRothEA, TRRUST; PMID 14673954
- FGF2: CollecTRI, DoRothEA, ExTRI, GEREDB, NTNU.Curated, TRRUST; PMID 16527988, 16540670, 21418908, 23086340
- FGG: CollecTRI, DoRothEA, ExTRI, NTNU.Curated, TRRUST; PMID 11460505, 17543500, 17956865, 7592638
- FGL1: CollecTRI, DoRothEA, ENCODE-proximal, TRRUST; PMID 19304666
- FHL2: ARACNe-GTEx, DoRothEA, ENCODE-proximal, ReMap
- FLOT1: ENCODE-proximal
- FLOT2: ENCODE-proximal
- FLT3: CollecTRI, DoRothEA, TRRUST; PMID 16418395
- FNBP1: DoRothEA, ENCODE-distal, ReMap
- FOS: CollecTRI, DoRothEA, ENCODE-proximal, ExTRI, FANTOM4, KEGG, NTNU.Curated, RegNetwork, TFactS, TRED, TRRUST; PMID 11685114, 12600988, 12640143, 14737107, 15040450, 16293640, 17204573, 8071311
- FTH1: ENCODE-proximal
- FUT3: ENCODE-distal
- FXYD3: ENCODE-distal
- G0S2: ENCODE-proximal
- GAP43: CollecTRI, SIGNOR; PMID 26865625
- GAST: CollecTRI, DoRothEA, TRRUST; PMID 20568281, 20949125
- GATA3: ENCODE-distal
- GBP2: ENCODE-proximal
- GFAP: CollecTRI, DoRothEA, ExTRI, KEGG, NTNU.Curated, TFactS, TRRUST; PMID 10737606, 11740937, 14754894, 15816866, 17161614, 19609931, 20460434, 21833841
- GMDS: DoRothEA, ENCODE-proximal, ReMap
- GNA15: ENCODE-distal
- GNPDA1: ENCODE-proximal
- GPAA1: ENCODE-proximal
- GPCPD1: ENCODE-distal
- GPR132: ENCODE-distal
- GPR55 (G protein-coupled receptor 55): ENCODE-distal
- GREB1: CollecTRI, DoRothEA, ExTRI, NTNU.Curated, TRRUST; PMID 23056300
- GRHL3: ENCODE-distal
- GSC: ENCODE-distal
- GSDMA: ENCODE-distal
- GSDMC: ENCODE-proximal
- GSDMD: ENCODE-proximal
- H2AC8 (H2A clustered histone 8): ENCODE-proximal
- H3C3: ENCODE-proximal
- HAMP: ARACNe-GTEx, CollecTRI, DoRothEA, ExTRI, HOCOMOCO, NTNU.Curated, SIGNOR, TFactS, TRRUST; PMID 16835372, 16946298, 18671304, 21289291, 23703590
- HCAR2: ENCODE-proximal
- HCST: ENCODE-distal
- HDAC7 (histone deacetylase 7): DoRothEA, ENCODE-proximal, HOCOMOCO, ReMap
- HEATR1: ENCODE-proximal
- HGF: CollecTRI, DoRothEA, ExTRI, GEREDB, NTNU.Curated, SIGNOR, TRRUST; PMID 11278729, 12168776, 14647442, 16407846, 17967179, 18835816, 23954444
- HIF1A: ARACNe-GTEx, CollecTRI, DoRothEA, ExTRI, KEGG, NTNU.Curated, TRRUST; PMID 16007214, 17597020, 18644974, 19265129, 20924113, 23991099
- HLA-DMA: ENCODE-distal
- HLA-DMB: ENCODE-distal
- HLA-DPA1 (major histocompatibility complex, class II, DP alpha 1): ENCODE-distal
- HLA-DPB1: ENCODE-distal
- HLA-DQA1: ENCODE-distal
- HLA-DQA2: ENCODE-distal
- HLA-DQB1: ENCODE-distal
- HLA-DRA: ENCODE-distal
- HLA-DRB1: ENCODE-distal
- HMOX1: ARACNe-GTEx, CollecTRI, DoRothEA, GEREDB, RegNetwork, TRED, TRRUST; PMID 19129475, 20568122
- HMSD: ENCODE-distal
- HNRNPU: ENCODE-proximal
- HP: CollecTRI, DoRothEA, ExTRI, NTNU.Curated, TFactS, TRRUST; PMID 10445852, 11331273, 12153141, 17645497, 20155810, 21224490, 9169415
- HRH1: ARACNe-GTEx, DoRothEA, ENCODE-proximal, ReMap
- HRH2: ENCODE-proximal
- HSCB: ENCODE-proximal
- HSD17B7: ENCODE-proximal
- HSH2D: ENCODE-distal
- HSPA1B: CollecTRI, ENCODE-proximal, SIGNOR; PMID 19754877
- HSPA4: CollecTRI, DoRothEA, ExTRI, NTNU.Curated, TRRUST; PMID 10440232, 19754877, 22069317, 25088258, 9880553
- HSPB1: CollecTRI, DoRothEA, GEREDB, ReMap, TRRUST; PMID 14715258, 16527988
- HSPD1: ENCODE-proximal
- HSPE1 (heat shock protein family E (Hsp10) member 1): ENCODE-proximal
- ICAM1 (intercellular adhesion molecule 1): ARACNe-GTEx, CollecTRI, DoRothEA, ENCODE-proximal, ExTRI, GEREDB, HOCOMOCO, NTNU.Curated, TRRUST; PMID 10830295, 15860735, 18616672, 19741199, 20680966, 21354136, 23178493, 23690481 and 1 more
- ICAM3: ENCODE-distal
- ID1: ENCODE-proximal
- IFI16: ARACNe-GTEx, CollecTRI, DoRothEA, ENCODE-proximal, IntAct, TFactS; PMID 16293640
- IFNAR1: ARACNe-GTEx, CollecTRI, DoRothEA, TRRUST; PMID 18550668
- IFNG: CollecTRI, CytReg, DoRothEA, TRRUST; PMID 12759422, 15522880, 18616672, 26170288
- IFNGR1: ENCODE-proximal
- IFT20: ENCODE-proximal
- IFT43: ENCODE-proximal
- IGFL1: ENCODE-distal
- IGFL3: ENCODE-distal
- IKBKE: CollecTRI, DoRothEA, ExTRI, KEGG, KEGG-MEDICUS, NTNU.Curated, TRRUST; PMID 22330135
- IKZF3: ENCODE-distal
- IL10: CollecTRI, CytReg, DoRothEA, DoRothEA-A, ExTRI, GOA, IntAct, NTNU.Curated, ORegAnno, PAZAR, RegNetwork, SIGNOR, TRED, TRRUST; PMID 10903771, 12817009, 12857749, 15034082, 15972681, 16606674, 17404037, 18403020 and 13 more
- IL11: CollecTRI, DoRothEA, TRRUST; PMID 23224145
- IL12RB1: ENCODE-distal
- IL13RA2: ENCODE-proximal
- IL1RN: CollecTRI, CytReg, DoRothEA, ExTRI, GEREDB, NTNU.Curated, SIGNOR, TRRUST; PMID 12051696, 15218058, 20032313
- IL2: CollecTRI, DoRothEA, TRRUST; PMID 18550668
- IL20: ENCODE-proximal
- IL21: CollecTRI, CytReg, DoRothEA, ExTRI, KEGG, NTNU.Curated, TFactS, TRRUST; PMID 15178704, 17884812, 18209077, 20493732, 26170288
- IL21R: ENCODE-distal
- IL23R: ENCODE-distal, KEGG
- IL24: ENCODE-proximal
- IL2RA: CollecTRI, DoRothEA, RegNetwork, TFactS, TRED, TRRUST; PMID 10068671, 11368440, 24159173
- IL4I1 (interleukin 4 induced 1): ENCODE-distal
- IL4R: ARACNe-GTEx, DoRothEA, ENCODE-proximal, ReMap
- IL6: CollecTRI, CytReg, DoRothEA, ExTRI, IntAct, NTNU.Curated, RegNetwork, TRED, TRRUST; PMID 10391682, 18616672, 18765795, 19751774, 19797626, 20493732, 20930550, 22105366 and 5 more
- INTS10: ENCODE-proximal
- INTS7 (integrator complex subunit 7): ENCODE-proximal
- IQGAP1 (IQ motif containing GTPase activating protein 1): ENCODE-proximal
- IRAG2 (inositol 1,4,5-triphosphate receptor associated 2): ENCODE-distal
- IRF1 (interferon regulatory factor 1): CollecTRI, DoRothEA, DoRothEA-A, ENCODE-proximal, ExTRI, FANTOM4, HOCOMOCO, IntAct, KEGG, NTNU.Curated, PAZAR, RegNetwork, TFactS, TRED, TRRUST; PMID 10068671, 21723864, 8168491, 8647845, 9325164
- IRF2: ENCODE-distal
- IRF2BP2: ENCODE-proximal
- IRF6: ENCODE-proximal
- IRF9 (interferon regulatory factor 9): DoRothEA, ENCODE-proximal, IntAct
- ITGAL: ENCODE-distal
- ITGAX: ENCODE-distal
- ITPKC: ENCODE-proximal
- ITPR1: DoRothEA, ENCODE-distal, ReMap
- JAK2: CollecTRI, DoRothEA, TRRUST; PMID 17151100, 19783654
- JUNB: CollecTRI, DoRothEA, ENCODE-proximal, ExTRI, FANTOM4, KEGG, NTNU.Curated, TRRUST; PMID 10497240, 17204573, 9325164
- KCNJ15: DoRothEA, ENCODE-proximal, ReMap
- KIAA0586: ENCODE-proximal
- KIF20A: ENCODE-proximal
- KLC3 (kinesin light chain 3): ENCODE-distal
- KLF11: CollecTRI, DoRothEA, DoRothEA-A, GEREDB, HTRI, HTRIdb, TRRUST; PMID 18505768
- KLF6: DoRothEA, ENCODE-proximal, ReMap
- KLF9: DoRothEA, ENCODE-proximal, ReMap
- KLHDC7B: ENCODE-proximal
- KLK10 (kallikrein related peptidase 10): ENCODE-distal
